Organism: Homo sapiens
Source: UniProt family, subfamily

Members (5):
- NUDT10, NUDT11, NUDT3, NUDT4, NUDT4B

Category: DIPP